# alpha-Pyrufuran
KEGG compound C08929
Also called: 1,3,4-Trimethoxy-2-dibenzofuranol

[Properties]
  Formula: C15H14O5
  Exact mass: 274.0841
  Mol weight: 274.27

[Comment]
  See beta-Pyrufuran

[Cross-references]
  CAS: 88256-05-7
  PubChem: 11121
  ChEBI: 10328
  KNApSAcK: C00002406
  J-GLOBAL: J591.333K
